Organism: Coxiella burnetii (strain Dugway 5J108-111)

Member: D-alanine--D-alanine ligase, gene ddl (CBUD_1427), UniProt A9KGD2, EC 6.3.2.4
  2 D-alanine + ATP = D-alanyl-D-alanine + ADP + phosphate + H(+) [RHEA:11224]
  Cofactors: Mg(2+), Mn(2+)
  Location: Cytoplasm
  Evidence for the pathway: by sequence model
Member: Phospho-N-acetylmuramoyl-pentapeptide-transferase, gene mraY (CBUD_1980), UniProt A9KES2, EC 2.7.8.13
  UDP-N-acetyl-alpha-D-muramoyl-L-alanyl-gamma-D-glutamyl-meso-2,6-diaminopimeloyl-D-alanyl-D-alanine + di-trans,octa-cis-undecaprenyl phosphate = di-trans,octa-cis-undecaprenyl diphospho-N-acetyl-alpha-D-muramoyl-L-alanyl-D-glutamyl-meso-2,6-diaminopimeloyl-D-alanyl-D-alanine + UMP [RHEA:28386]
  Cofactors: Mg(2+)
  Location: Cell inner membrane; Multi-pass membrane protein
  Function: Catalyzes the initial step of the lipid cycle reactions in the biosynthesis of the cell wall peptidoglycan: transfers peptidoglycan precursor phospho-MurNAc-pentapeptide from UDP-MurNAc-pentapeptide onto the lipid carrier undecaprenyl phosphate, yielding undecaprenyl-pyrophosphoryl-MurNAc-pentapeptide, known as lipid I.
  Evidence for the pathway: by sequence model
Member: UDP-N-acetylglucosamine 1-carboxyvinyltransferase, gene murA (CBUD_0764), UniProt A9KDT8, EC 2.5.1.7
  phosphoenolpyruvate + UDP-N-acetyl-alpha-D-glucosamine = UDP-N-acetyl-3-O-(1-carboxyvinyl)-alpha-D-glucosamine + phosphate [RHEA:18681]
  Location: Cytoplasm
  Function: Cell wall formation. Adds enolpyruvyl to UDP-N-acetylglucosamine.
  Evidence for the pathway: by sequence model
Member: UDP-N-acetylenolpyruvoylglucosamine reductase, gene murB (CBUD_1970), UniProt A9KER1, EC 1.3.1.98
  UDP-N-acetyl-alpha-D-muramate + NADP(+) = UDP-N-acetyl-3-O-(1-carboxyvinyl)-alpha-D-glucosamine + NADPH + H(+) [RHEA:12248]
  Cofactors: FAD
  Location: Cytoplasm
  Function: Cell wall formation.
  Evidence for the pathway: by sequence model
Member: UDP-N-acetylmuramate--L-alanine ligase, gene murC (CBUD_1971), UniProt A9KER2, EC 6.3.2.8
  UDP-N-acetyl-alpha-D-muramate + L-alanine + ATP = UDP-N-acetyl-alpha-D-muramoyl-L-alanine + ADP + phosphate + H(+) [RHEA:23372]
  Location: Cytoplasm
  Evidence for the pathway: by sequence model
Member: UDP-N-acetylmuramoylalanine--D-glutamate ligase, gene murD (CBUD_1975), UniProt A9KER6, EC 6.3.2.9
  UDP-N-acetyl-alpha-D-muramoyl-L-alanine + D-glutamate + ATP = UDP-N-acetyl-alpha-D-muramoyl-L-alanyl-D-glutamate + ADP + phosphate + H(+) [RHEA:16429]
  Location: Cytoplasm
  Evidence for the pathway: by sequence model
Member: UDP-N-acetylglucosamine--N-acetylmuramyl-(pentapeptide) pyrophosphoryl-undecaprenol N-acetylglucosamine transferase, gene murG (CBUD_1972), UniProt A9KER3, EC 2.4.1.227
  di-trans,octa-cis-undecaprenyl diphospho-N-acetyl-alpha-D-muramoyl-L-alanyl-D-glutamyl-meso-2,6-diaminopimeloyl-D-alanyl-D-alanine + UDP-N-acetyl-alpha-D-glucosamine = di-trans,octa-cis-undecaprenyl diphospho-[N-acetyl-alpha-D-glucosaminyl-(1->4)]-N-acetyl-alpha-D-muramoyl-L-alanyl-D-glutamyl-meso-2,6-diaminopimeloyl-D-alanyl-D-alanine + UDP + H(+) [RHEA:31227]
  Location: Cell inner membrane; Peripheral membrane protein; Cytoplasmic side
  Function: Cell wall formation. Catalyzes the transfer of a GlcNAc subunit on undecaprenyl-pyrophosphoryl-MurNAc-pentapeptide (lipid intermediate I) to form undecaprenyl-pyrophosphoryl-MurNAc-(pentapeptide)GlcNAc (lipid intermediate II).
  Evidence for the pathway: by sequence model

Pathway: peptidoglycan biosynthesis (cell wall biogenesis) in Coxiella burnetii (strain Dugway 5J108-111).
